Reaction: parabanic acid [side 1] = parabanic acid [side 2]
Mass and charge balanced. Transport between compartments.
Compounds:
- parabanic acid (MNXM67612; chebi:74661), C3H2N2O3, charge 0, SMILES O=C1NC(=O)C(=O)N1

The same reaction in each source database:
- ModelSEED: 2,4,5-trioxoimidazolidine [inside] = 2,4,5-trioxoimidazolidine [outside]

Names: TrnRxn_cpd24435

Source identifiers: ModelSEED rxn39208
MetaNetX MNXR182811
